sodium p-perfluorous nonenoxybenzene sulfonate
Homo sapiens, Comparative Toxicogenomics Database, MeSH C000723136

Sodium p-perfluorous nonenoxybenzene sulfonate results in increased expression of protein:
- CD36, PPARG (PMID 35377151)

Effects on cell and tissue processes:
- sodium p-perfluorous nonenoxybenzene sulfonate results in decreased cellular metabolic process, in Hep G2 Cells (PMID 35377151)
- sodium p-perfluorous nonenoxybenzene sulfonate results in decreased lipid droplet formation, in Hep G2 Cells (PMID 35377151)
